F2RL2
Type: protein
Organism: Homo sapiens
Identifier: O00254
Protein name: Proteinase-activated receptor 3

Curated causal relations that act on it:
- F2 (Prothrombin) up-regulates F2RL2 by binding.
  Evidence (PMID 11356985; Homo sapiens): as noted previously, the human form of par-3 activated phosphoinositide signaling in response to thrombin when overexpressed in cos-7 cells
- Thrombin (small molecule) up-regulates the activity of F2RL2 by chemical activation.
  Evidence (PMID 31160049; Homo sapiens; Ligand-GPCR dataset): Here we systematically quantified ligand-induced interactions between 148 GPCRs and all 11 unique G alpha subunit C-termini. For each receptor, we probed chimeric G alpha subunit activation via a transforming growth factor-alpha (TGF alpha) shedding response in HEK293 cells lacking endogenous Gq/11- and G12/13- signaling.   We defined positive coupling if any member of the subfamily scored LogRAi ≥ -1 and negative coupling if all of the members scored LogRAi < -1 (Figure 3A-B). ROC analysis gives AUC = 0.78 (Figure S4A) when considering high-confidence known coupling data and suggested a threshold of LogRAi ≥ -1.0 for defining true couplings.   The score associated to this interaction has a LogRAi ≥ -1.0.
- GRK1 (Rhodopsin kinase GRK1) down-regulates the activity of F2RL2 by phosphorylation.
  Evidence (PMID 20463241; Homo sapiens): For example, RhoK phosphorylates and inhibits TIAM1, STEF, and PAR3; disrupts the polarity complex; and prevents Rac activation ( xref ).